Curated chemical-gene interactions, Comparative Toxicogenomics Database
Organism: Homo sapiens

The compound results in increased phosphorylation of protein:
- AKT1 (PMID 37406755)

Effects on cell and tissue processes:
- the compound results in increased cellular metabolic process, in HEK293 Cells (PMID 37406755)

Compound: gardenia yellow (MeSH C057653)
